Organism: Clostridium tetani (strain Massachusetts / E88)

Sub-pathway: (S)-lactate from pyruvate
Step 1 of 1: L-lactate dehydrogenase, gene ldh (CTC_01998), UniProt Q892U0, EC 1.1.1.27
  (S)-lactate + NAD(+) = pyruvate + NADH + H(+) [RHEA:23444]
  Regulation: Allosterically activated by fructose 1,6-bisphosphate (FBP).
  Location: Cytoplasm
  Function: Catalyzes the conversion of lactate to pyruvate.
  Evidence for the pathway: by sequence model

Pathway: pyruvate fermentation to lactate (fermentation) in Clostridium tetani (strain Massachusetts / E88).
